# CHIT1
Organism: Homo sapiens
Identifier: Q13231
Protein name: Chitotriosidase-1

Regulation collected from pathway and interaction resources:
Signalling regulators without a cited paper, each activates CHIT1: PRL [Wang]
AR (Androgen receptor) regulates transcription of CHIT1 [HTRIdb; PMID 20610535]

Intercellular roles and location: ecm, extracellular, intracellular, secreted
NetPath pathways: Prolactin